Relations of Homo sapiens LINC00511 in Comparative Toxicogenomics Database, through Pathway Commons
This database curates links between chemicals and genes. Its gene-to-gene pairs are inferred by rule, often only because both genes are linked to the same chemical, so the cited papers may not show a direct effect.

LINC00511 changes the state of CASP3 [PMID 34328678]; PARP1 [PMID 34328678].
LINC00511 controls expression of MIR625 [PMID 35363093].
LINC00511 is affected by S-(1,2-dichlorovinyl)-L-cysteine [PMID 35811015]; aflatoxin B1 [PMID 30157460]; aristolochic acid A [PMID 33212167]; bisphenol A [PMID 31601247]; cisplatin [PMID 27392435]; leflunomide [PMID 28988120]; lipopolysaccharide [PMID 35811015]; propofol [PMID 35238236].